Organism: Homo sapiens
Source: CollecTRI
Content: signed transcription factor to target gene interactions collected from curated and text-mined resources

Activated targets (1):
- PCNA (proliferating cell nuclear antigen): ExTRI, NTNU curated; PMID 15899793

Targets with no sign in the literature, counted as activated by default (1):
- CCN2 (cellular communication network factor 2): ExTRI; PMID 12213285

Transcription factor: SPZ1 (spermatogenic leucine zipper 1)
